anabaenopeptin synthetase AptB
KEGG ortholog K28595
Symbol: aptB
